# L-Homotyrosine
KEGG compound C18622

Properties
  Formula: C10H13NO3
  Exact mass: 195.0895
  Mol weight: 195.21

Cross-references
  PubChem: 124489296
  ChEBI: 81871
  PDB-CCD: 73O[PDBj]
